One subsystem of iAM_Pc455, a genome-scale metabolic model of Plasmodium cynomolgi strain B: 1 reaction and 1 gene.
The model file names no subsystems; reactions are grouped by the subsystem or pathway that their identifiers have in BiGG, VMH, KEGG or MetaCyc, so a group may be only a fragment of its pathway.

1. Pyruvate kinase, chloroplast, EC 2.7.1.40
   ADP + H+ + Phosphoenolpyruvate -> ATP + Pyruvate  (chloroplast)
   Genes: PCYB_063070

Subsystem: Glycolysis/Gluconeogenesis/Entner-Doudoroff pathway